Pathway figure: Androgen-receptor signalling in normal prostate and PCa
Paper: Epidermal growth factor receptor expression escapes androgen regulation in prostate cancer: a potential molecular switch for tumour growth. A M Traish, et al. Br J Cancer. 2009 Dec 15;101(12):1949-1956. PMC2795439, F1
Possible Homo sapiens genes, matched automatically to the figure's text: EGFR, STAT3, AR
Possible Mus musculus genes, matched automatically to the figure's text: Egfr, Stat3, Ar

Caption: Androgen-receptor signalling in normal prostate and PCa. Free (unbound) testosterone crosses the plasma membrane phospholipid layer presumably by simple diffusion (reaction 1). Once inside the prostate cell, testosterone undergoes metabolism by the 5α-reductase enzyme to produce the more potent androgen 5α-DHT (reaction 2). 5α-DHT binds to the androgen receptor (AR) and causes the AR to undergo activation and transformation, which involves dissociation from heat-shock proteins and conformational (dimerisation) and biochemical changes such as phosphorylation (reaction 3 and 4). The activated and transformed 5α-DHT.AR complex translocates into the nucleus (reaction 5) and interacts with the androgen response element. The 5α-DHT.AR complex binds to the specific DNA response elements (reaction 6) leading to recruitment of coactivators or corepressors to regulate gene expression (reaction 7). We postulate that in the normal prostate, the activation of AR results in downregulation of the expression of the epidermal growth factor receptor (EGFR) mRNA (reaction 7), resulting in reduced EGFR protein synthesis (reaction 8) and the ultimate reduction of the active functional protein (reaction 9). In PCa, we propose that either a molecular switch is turned off along this pathway, probably in regulating gene expression (reaction 7; denoted by +blue colour), resulting in increased mRNA synthesis and increased protein synthesis and increased density of the functional EGFR (reactions 8 and 9). Further, in PCa, activation of EGFR by EGF results in signalling through a host of biochemical pathways (reactions 10–13), which result in activation of AR even in the absence of 5α-DHT. Such a switch in EGFR expression and functional activity results in tumour androgen independence. The loss of androgen regulation concomitant with increased EGFR expression or signalling in PCa through the PI3K and MAPK pathways results in androgen independence of tumour growth. These signalling pathways may activate the AR without ligand, culminating in androgen-receptor signalling, leading to cellular proliferation, migration, and survival. The references for the reactions cited in are as follows: Reaction 1, ; Reaction 2, ; Reaction 3, ; Reaction 4, ; Reaction 5, ; Reaction 6, ; Reaction 7, ; ; ; ; ; ; ; Reaction 8, ; Reaction 9, ; ; Reaction 10, ; ; ; ; ; ; Reaction 11, ; ; ; ; Reaction 12, ; ; ; ; Reaction 13, ; ; ; ; Reaction 14, ; ; ; . Abbreviations: AKT, protein kinase B; AR, androgen receptor; ARE, androgen response element; 5α-DHT, dihydrotestosterone; JAK, Janus kinase; MAPK, mitogen-activated protein kinase; MEK, upstream kinases of mitogen-activated protein kinases; mRNA, messenger RNA; P13K, phosphatidylinositol 3 kinase; STAT3, signal transducer and activator of transcription 3; TK, tyrosine kinase. The colour reproduction of this figure is available on the html full text version of the manuscript.
